L-arginine biosynthesis in Paracoccidioides brasiliensis (strain Pb18)

Class: Amino-acid biosynthesis

Sub-pathway: L-ornithine and N-acetyl-L-glutamate from L-glutamate and N(2)-acetyl-L-ornithine (cyclic)
Step 1 of 1: Arginine biosynthesis bifunctional protein ArgJ, mitochondrial, gene PADG_05827, UniProt C1GEZ1, EC 2.3.1.35, 2.3.1.1
  N(2)-acetyl-L-ornithine + L-glutamate = N-acetyl-L-glutamate + L-ornithine [RHEA:15349]
  L-glutamate + acetyl-CoA = N-acetyl-L-glutamate + CoA + H(+) [RHEA:24292]
  Location: Mitochondrion matrix
  Evidence for the pathway: by sequence model

Sub-pathway: N(2)-acetyl-L-ornithine from L-glutamate
Step 1 of 4: Arginine biosynthesis bifunctional protein ArgJ, mitochondrial, gene PADG_05827, UniProt C1GEZ1, EC 2.3.1.35, 2.3.1.1
  N(2)-acetyl-L-ornithine + L-glutamate = N-acetyl-L-glutamate + L-ornithine [RHEA:15349]
  L-glutamate + acetyl-CoA = N-acetyl-L-glutamate + CoA + H(+) [RHEA:24292]
  Location: Mitochondrion matrix
  Function: Catalyzes two activities which are involved in the cyclic version of arginine biosynthesis: the synthesis of acetylglutamate from glutamate and acetyl-CoA, and of ornithine by transacetylation between acetylornithine and glutamate.
  Evidence for the pathway: by sequence model
